MNXR131486: alcohol dehydrogenase

Reaction: 2 NADH + Octane-1,8-dial = octane-1,8-diol + 2 NAD(+)
Not balanced or not checked.
EC numbers: 1.1.1.1 (alcohol dehydrogenase)

The same reaction in each source database:
- SABIO-RK 12751: 2 NAD+ + Octane-1,8-diol = 2 NADH + 2 H+ + Octane-1,8-dial
